Crotoxin complex, aCA3-bCA2/3/4-CBd variant
Organism: Crotalus durissus terrificus
Complex Portal accession: CPX-7363
Assembly: Heterotetramer

Class I, beta-neurotoxin, composed of an acidic, non-toxic and non-enzymatic subunit (CA), and a basic, weakly toxic, phospholipase A2 protein (CB). The neurotoxin causes paralysis by both pre- and postsynaptic blocking of acetylcholine signalling. The CA subunit increases the lethal potency of the uncomplexed CB subunit by enabling the toxin to reach the specific protein crotoxin receptor at the neuromuscular junction.

Properties: Class I complex variants, composed of CBb, CBc, CBd with any of the CA isoforms, contain very stable complexes (half-life 10-20 min, Kd = 4.5 nM) of high toxicity and low PLA2 activity. The noncovalent complex is stabilized by numerous hydrophobic contacts, seven intermolecular polar contacts and a chloride binding site. Both the alpha- and beta-chain of CA2 contribute to the buried surface interface with the CB subunit.

Gene Ontology: phospholipase A2 activity (GO:0004623); extracellular region (GO:0005576); toxin activity (GO:0090729)

Components:
1. Phospholipase A2 crotoxin basic subunit CBd (Fragment), UniProt C0HM14, 1 copy
2. calcium(2+) (CHEBI:29108), 1 copy
3. Phospholipase A2 homolog crotoxin acid subunit CA, UniProt P08878-PRO_0000022856, 1 copy
4. Phospholipase A2 homolog crotoxin acid subunit CA, UniProt P08878-PRO_0000022858, 1 copy
5. Phospholipase A2 homolog crotoxin acid subunit CA, UniProt P08878-PRO_0000420453, 1 copy

EC: 3.1.1.4
Rhea reactions: RHEA:15801
Evidence: biological system reconstruction evidence based on paralogy evidence used in manual assertion (ECO:0005546)
References: PMID 20109480, PMID 21787789, PMID 8513799